EC 2.4.1.377: dTDP-Rha:alpha-D-Gal-diphosphoundecaprenol alpha-1,3-rhamnosyltransferase

Reaction catalysed:
- alpha-D-galactosyl-di-trans,octa-cis-undecaprenyl diphosphate + dTDP-beta-L-rhamnose = alpha-L-rhamnosyl-(1->3)-alpha-D-galactosyl-1-diphospho-di-trans,octa-cis-undecaprenol + dTDP + H(+)
Comments:
- The enzyme, characterized from several Salmonella strains, participates in the biosynthesis of the repeat unit of O antigens produced by strains that belong to the A, B, D and E groups.
Class: Transferases (EC 2.-.-.-) > Glycosyltransferases (EC 2.4.-.-) > Hexosyltransferases (EC 2.4.1.-)
Rhea reactions: alpha-D-galactosyl-di-trans,octa-cis-undecaprenyl diphosphate + dTDP-beta-L-rhamnose = alpha-L-rhamnosyl-(1->3)-alpha-D-galactosyl-1-diphospho-di-trans,octa-cis-undecaprenol + dTDP + H(+) (RHEA:66952)
Pathways recorded on its proteins:
- Bacterial outer membrane biogenesis; LPS O-antigen biosynthesis (2)

Swiss-Prot proteins (2 in 2 organisms):
- Salmonella anatum: wbaN (Q54129)
- Salmonella typhimurium (strain LT2 / SGSC1412 / ATCC 700720): rfbN (P26403)
